# High-throughput cluster 7
Organism: Saccharomyces cerevisiae S288C
Source: YHTP2008, clusters from affinity purification and mass spectrometry

Subunits:
- DED1
- EHD3
- MRP1
- MRP13
- MRP17
- MRP21
- MRP4
- MRP51
- MRPS16
- MRPS17
- MRPS18
- MRPS28
- MRPS35
- MRPS5
- MRPS8
- MRPS9
- NAM9
- PET123
- RSM10
- RSM18
- RSM19
- RSM22
- RSM23
- RSM24
- RSM25
- RSM26
- RSM27
- RSM7
- YDL045WA
- YNL081C
- YNR036C

Related known complex: mitochondrial ribosomal small subunit